Brain signaling network reprogramming in response to mild mitochondrial uncoupling
The Mitochondrial Uncoupler DNP Triggers Brain Cell mTOR Signaling Network Reprogramming and CREB Pathway Upregulation. Dong Liu, et al. J Neurochem. ;134(4):677-692. PMC4516713, Figure 6

Model for brain signaling network reprogramming in response to mild mitochondrial uncoupling. Mild mitochondrial uncoupling induces a proton leak and enhances energy expenditure. Three major interactive signaling pathways affected by mitochondrial uncoupling are the mTOR and insulin signaling pathways, which are downregulated, and the Ca2+ – CamKII – CREB and autophagy pathways which is upregulated. These changes bolster cellular adaptive stress resistance, and enhance synaptic plasticity by upregulation of Arc/Arg3.1 and BDNF gene transcription. Abbreviations: TSC1/TSC2, tuberous sclerosis complexes 1 and 2; mTOR, mammalian target of rapamycin; CREB, cAMP-response element binding protein; Rheb, Ras homolog enriched in brain; BDNF, brain-derived neurotrophic factor; S6K, ribosomal S6 kinase.

Automatic matches of the figure's words to Homo sapiens gene names (unchecked): IGF1, IGF1R, TSC1, TSC2, RHEB, ARC, BDNF, PDK1, ATF4, SGK1
